allyl methyl sulfide
Homo sapiens, Comparative Toxicogenomics Database, MeSH C077207

Effects on cell and tissue processes:
- allyl methyl sulfide inhibits the reaction [Ethanol results in decreased cell growth], in Hepatocytes, Cell Line (PMID 29694836)
- allyl methyl sulfide inhibits the reaction [Acetaminophen results in increased lactate dehydrogenase activity], in Hepatocytes, Cell Line (PMID 29694836)
- allyl methyl sulfide inhibits the reaction [Ethanol results in increased lactate dehydrogenase activity], in Hepatocytes, Cell Line (PMID 29694836)
- allyl methyl sulfide results in decreased viral genome replication, in U937 Cells (PMID 29694836)
